MNXR193016: reaction in the MetaNetX namespace

Reaction: chlorophyllide b2 + H2O = 71-dihydroxychlorophyllide a2
Mass and charge balanced.
Compounds:
- chlorophyllide b2 (MNXM1136031; metacycM:CPD-22992), C35H28MgN4O6, charge -2, SMILES C=CC1=C(C=O)C2=CC3=C(C=C)C(C)=C4C=C5[C@@H](C)[C@H](CCC(=O)[O-])C6=N5~[Mg]5(N43)N3C(=CC1=N2~5)C(C)=C1C(=O)[C-](C(=O)OC)C6=C13
- H2O (WATER; mnx:WATER), H2O, charge 0, SMILES [H]O[H]
- 71-dihydroxychlorophyllide a2 (MNXM1136033; metacycM:CPD-22994), C35H30MgN4O7, charge -2, SMILES C=CC1=C(C(O)O)C2=CC3=C(C=C)C(C)=C4C=C5[C@@H](C)[C@H](CCC(=O)[O-])C6=N5~[Mg]5(N43)N3C(=CC1=N2~5)C(C)=C1C(=O)[C-](C(=O)OC)C6=C13

The same reaction in each source database:
- MetaCyc RXN-21290: 71-dihydroxychlorophyllide a2 => chlorophyllide b2 + H2O
